EC 3.7.1.8: 2,6-dioxo-6-phenylhexa-3-enoate hydrolase

Reaction catalysed:
- 2,6-dioxo-6-phenylhexa-3-enoate + H2O = 2-oxopent-4-enoate + benzoate + H(+)
Other names: HOHPDA hydrolase
Comments:
- Cleaves the products from biphenol, 3-isopropylcatechol and 3-methylcatechol produced by EC 1.13.11.39 by ring-fission at a -CO-C bond.
- Involved in the breakdown of biphenyl-related compounds by Pseudomonas sp.
Class: Hydrolases (EC 3.-.-.-) > Acting on carbon-carbon bonds (EC 3.7.-.-) > In ketonic substances (EC 3.7.1.-)
Rhea reactions: 2,6-dioxo-6-phenylhexa-3-enoate + H2O = 2-oxopent-4-enoate + benzoate + H(+) (RHEA:17161); 2-hydroxy-6-(2-hydroxyphenyl)-6-oxo-cis,cis-hexa-2,4-dienoate + H2O = 2-oxopent-4-enoate + salicylate (RHEA:42468)
Pathways recorded on its proteins:
- Xenobiotic degradation; biphenyl degradation; 2-hydroxy-2,4-pentadienoate and benzoate from biphenyl (8)
- Lipid metabolism; steroid biosynthesis (2)

Swiss-Prot proteins (10 in 10 organisms):
- Burkholderia cepacia (Pseudomonas cepacia): bphD (Q2VLB9)
- Comamonas testosteroni (Pseudomonas testosteroni): bphD (Q59324)
- Delftia acidovorans (Pseudomonas acidovorans) (Comamonas acidovorans): bphD (Q8KRD3)
- Metapseudomonas furukawaii (Pseudomonas furukawaii): bphD (Q52011)
- Mycobacterium tuberculosis (strain ATCC 25618 / H37Rv): hsaD (P9WNH5)
- Mycobacterium tuberculosis (strain CDC 1551 / Oshkosh): hsaD (P9WNH4)
- Paraburkholderia xenovorans (strain LB400): bphD (P47229)
- Polaromonas naphthalenivorans (strain CJ2): bphD (A1VUV0)
- Pseudomonas putida (Arthrobacter siderocapsulatus): bphD (Q52036)
- Pseudomonas sp. (strain KKS102): bphD (P17548)
